A KEGG ortholog group

## Functional classification
* KEGG Orthology (KO) > Brite Hierarchies > Protein families: signaling and cellular processes > Cilium and associated proteins
* KEGG Orthology (KO) > Brite Hierarchies > Protein families: signaling and cellular processes > Cytoskeleton proteins
* Cilium and associated proteins > Primary cilia and associated proteins > Tubulin polyglutamylase and associated proteins
* Cytoskeleton proteins > Eukaryotic cytoskeleton proteins > Microtubules > Tubulin-binding proteins > Tubulin modification proteins > Tubulin polyglutamylase complex components

The ortholog described above: leucine-rich repeat-containing protein 49
KEGG ortholog K16606
Symbol: LRRC49

## Genes in model organisms
* Homo sapiens (human): LRRC49
* Mus musculus (house mouse): Lrrc49
* Drosophila melanogaster (fruit fly): CG13708
* Rattus norvegicus (rat): Lrrc49

## References
* Janke C et al. Tubulin polyglutamylase enzymes are members of the TTL domain protein family. Science 308:1758-62 (2005) doi:10.1126/science.1113010
* De Souza Santos E et al. Silencing of LRRC49 and THAP10 genes by bidirectional promoter hypermethylation is a frequent event in breast cancer. Int J Oncol 33:25-31 (2008) doi:10.3892/ijo.33.1.25
